Expression of factors ruling proliferation, modified leads to Increase, Hyperplasia (glandular epithelial cells of endometrium)
Key event relationship 2971, AOP-Wiki
Upstream event: Expression of factors ruling proliferation, modified
Downstream event: Increase, Hyperplasia (glandular epithelial cells of endometrium)

Life stages: All life stages
Sex: Female

Part of:
- Activation of uterine estrogen receptor-alfa leading to endometrial adenocarcinoma, via epigenetic modulation (AOP 503)

Description:
Proliferation is under the control of several different factors which promote the entry of cells into cell cycle (growth factors) and/or prevent apoptosis. This KER focuses on those factors that are under epigenetic control and have been found altered in human specimens of endometrial adenocarcinoma, with a particular attention to the estrogen dependent type I.

Biological plausibility:
Overexpression, gain-of-function mutation of factors promoting replication (or repressing apoptosis) and/or downregulation, loss-of-function mutation of factors repressing replication (or triggering apoptosis), promotes an uncontrolled proliferation leading to pathologic hyperplasia. Excessive or inappropriate cells/tissue stimulation by hormones cause most forms of pathologic hyperplasia. Endometrial hyperplasia is an example of pathological hormone-induced hyperplasia (Robbins and Cotran, 2015).
Overexpressed factors in human specimens derived from uterine endometrial carcinoma (protein class as reported in the Human Protein Atlas)
- Transcription factors:
PAX2, Type I endometrial carcinoma (Wu et al. 2005, supported by Kahraman et al. 2012). Differentiation, transcription, transcription regulation (Uniprot). Is a prognostic marker in endometrial cancers: high expression is unfavorable in endometrial cancers (Human Protein Atlas database). PAX2 is also involved in different type of cancers promoting cell proliferation (Maulbecker et al. 1993, Khoubehi 2001).
KLF-1, Type I endometrial carcinoma (previously known as erythroid Kruppel-like factor- EKLF) (Wu et al. 2005). Transcription regulator (activator) of erythrocyte development (Uniprot, McConnell et al. 2010).
- Cancer related genes
TFF3, UA type not specified (Pandey et al. 2017, supported by Bignotti et al. 2008). Involved in the maintenance and repair of intestinal mucosas, promotes the mobility of epithelial cells in healing process (Uniprot). In physiological conditions TFF3 rules transiently increases in the proliferative phase of the endometrium (Borthwick et al. 2003). Is a prognostic marker in endometrial cancer: high expression is favourable in endometrial cancer (Human Protein Atlas database). Beside endometrial tumors, TFF3 expression is increased in colorectal (Chen et al. 2019, Yusufu et al. 2019), gastric (Taniguchi et al. 2018), lung adeno- (Zhang et al. 2019) and pancreatic carcinomas (Cheng et al. 2022) and its overexpression has been correlated to the promotion of proliferation.
NMPI, UA type not specified (Zhou et al. 2014, 2018). Involved in diverse cellular processes such as ribosome biogenesis, centrosome duplication, protein chaperoning, histone assembly, cell proliferation, and regulation of tumor suppressors p53/TP53 and ARF. Negatively regulates the activation of EIF2AK2/PKR and suppresses apoptosis through inhibition of EIF2AK2/PKR autophosphorylation (Uniprot). Antagonizes the inhibitory effect of ATF5 on cell proliferation and relieves ATF5-induced G2/M blockade (Uniprot, Liu et al. 2012). In complex with MYC enhances the transcription of MYC target genes (Uniprot, Kim et al. 2015). NMPI is involved in different type of cancers promoting cell proliferation (Grisendi et al. 2006).
DHODH, UA type not specified (Dai et al. 2021). Plays a crucial role in the de novo synthesis of pyrimidine (Barnes, 1993) necessary to maintain proliferation and is overexpressed in different type of tumors (Zhou et al. 2021)
Downregulated factors in human specimens derived from uterine endometrial carcinoma (protein class as reported in the Human Protein Atlas)
- Transcription factors:
KLF-9, UA ERa positive (Simmons et al. 2011, supported by Simmen et al. 2008, Mutter et al. 2001). Transcription regulator (Uniprot, McConnell et al. 2010).
HOPX, endometrial carcinoma type I (Yamaguchi et al. 2009). Prevents serum response factor (SRF)-dependent transcription by inhibiting SRF binding to DNA or by recruiting histone deacetylase protein preventing transcription of SRF. May act as tumor suppressor (Uniprot). It is silenced or downregulated in different tumors and has a role in the control of proliferation (Mariotto et al. 2016)

Uncertainties and inconsistencies:
Wu et al. 2005 – The chosen exposure paradigm to evaluate PAX2 expression in non-tumoral cells (5mM TAM and 100nM E2 for 3h) is based on pilot experiments done to determine the optimal duration of the treatment in cancer cells. These experiments proved that about 75% of known ER target genes were covered. The lack of exposure of control cells at different time and doses of TAM or E2 hamper the possibility to evaluate whether expression of PAX2 increased at different exposure conditions in controls. These observations would be relevant to identify molecular signs distinctive of endometrial cells transformation.

Quantitative understanding:
In vitro studies- TAM increases the expression of different factors promoting proliferation in a range of doses included between 0.1-100 mM. TAM 1-100 mM induced cell proliferation. Both effects have been measured at a single time point.
Two different studies address E2 effect on the expression of factors ruling proliferitation and the proliferative effect. No dose response is provided and both endpoints are modified at the same dose and time point. In particular, these effects are observed at E2 0.001 mM after 24h exposure and at 0.1 mM after 3h exposure.
In vivo studies: uterine increased expression of factors ruling proliferation and hyperplasia is observed after 48h exposure to TAM 500 mg/rat/day and E2 2.5 mg/rat/day after.

References:
Barnes T, Parry P, Hart I, Jones C, Minet M, Patterson D. Regional mapping of the gene encoding dihydroorotate dehydrogenase, an enzyme involved in UMP synthesis, electron transport, and superoxide generation, to human chromosome region 16q22. Somat Cell Mol Genet. 1993;19:405–11.
Bignotti E, Ravaggi A, Tassi RA, Calza S, Rossi E, Falchetti M, Romani C, Bandiera E, Odicino FE, Pecorelli S, Santin AD. Trefoil factor 3: a novel serum marker identified by gene expression profiling in high-grade endometrial carcinomas. Br J Cancer. 2008 Sep 2;99(5):768-73. doi: 10.1038/sj.bjc.6604546. PMID: 18682706; PMCID: PMC2528153.
Borthwick JM, Charnock-Jones DS, Tom BD, Hull ML, Teirney R, Phillips SC, Smith SK. Determination of the transcript profile of human endometrium. Mol Hum Reprod. 2003; 9:19-33
Chen RM, Chiou YS, Chong QY, Poh HM, Tan TZ, Zhang MY, Ma L, Zhu T, Pandey V, Basappa, Kumar AP, Lobie PE. Pharmacological Inhibition of TFF3 Enhances Sensitivity of CMS4 Colorectal Carcinoma to 5-Fluorouracil through Inhibition of p44/42 MAPK. Int J Mol Sci. 2019 Dec 9;20(24):6215. doi: 10.3390/ijms20246215. PMID: 31835445; PMCID: PMC6940926.
Cheng, F., Wang, X., Chiou, YS. et al. Trefoil factor 3 promotes pancreatic carcinoma progression via WNT pathway activation mediated by enhanced WNT ligand expression. Cell Death Dis 13, 265 (2022). https://doi.org/10.1038/s41419-022-04700-4
Dai M, Yang B, Chen J, Liu F, Zhou Y, Zhou Y, Xu Q, Jiang S, Zhao S, Li X, Zhou X, Yang Q, Li J, Wang Y, Zhang Z, Teng Y. Nuclear-translocation of ACLY induced by obesity-related factors enhances pyrimidine metabolism through regulating histone acetylation in endometrial cancer. Cancer Lett. 2021 Aug 10;513:36-49. doi: 10.1016/j.canlet.2021.04.024. Epub 2021 May 13. PMID: 33991616.
Kahraman K, Kiremitci S, Taskin S, Kankaya D, Sertcelik A, Ortac F. Expression pattern of PAX2 in hyperplastic and malignant endometrium. Arch Gynecol Obstet. 2012 Jul;286(1):173-8. doi: 10.1007/s00404-012-2236-3. Epub 2012 Jan 25. PMID: 22274645.
Khoubehi, B. et al. Expression of the developmental and oncogenic PAX2 gene in human prostate cancer. J. Urol. 165, 2115–-2120 (2001).
Kim JY, Cho YE, Park JH. The Nucleolar Protein GLTSCR2 Is an Upstream Negative Regulator of the Oncogenic Nucleophosmin-MYC Axis. Am J Pathol. 2015 Jul;185(7):2061-8. doi: 10.1016/j.ajpath.2015.03.016.
Liu X, Liu D, Qian D, Dai J, An Y, Jiang S, Stanley B, Yang J, Wang B, Liu X, Liu DX. Nucleophosmin (NPM1/B23) interacts with activating transcription factor 5 (ATF5) protein and promotes proteasome- and caspase-dependent ATF5 degradation in hepatocellular carcinoma cells. J Biol Chem. 2012 Jun 1;287(23):19599-609. doi: 10.1074/jbc.M112.363622.
Mariotto A., Pavlova O., Hyun-Sook Park, Huber M, Hohl D, HOPX: The Unusual Homeodomain-Containing Protein, Journal of Investigative Dermatology, Volume 136, Issue 5, 2016, Pages 905-911, ISSN 0022-202X, https://doi.org/10.1016/j.jid.2016.01.032.
Maulbecker,C.C.&Gruss,P. The oncogenic potential of Pax genes.EMBOJ. 12, 2361–-2367 (1993).
Mutter GL, Baak JP, Fitzgerald JT, Gray R, Neuberg D, Kust GA, Gentleman R, Gullans SR, Wei LJ, Wilcox M. Global expression changes of constitutive and hormonally regulated genes during endometrial neoplastic transformation. Gynecol. Oncol 2001;83:177–185
Pandey V., Zhang M., Chong Q., You M., Rushdiana Raquib A., Pandey A. K., Liu D., Liu L., Ma L., Jha S., Wu Z., Zhu T., Lobie P. E. et al Hypomethylation associated enhanced transcription of trefoil factor-3 mediates tamoxifen-stimulated oncogenicity of ER+ endometrial carcinoma cells. Oncotarget. 2017; 8: 77268-77291. Retrieved from https://www.oncotarget.com/article/20461/
Robbins, S. L. & Cotran, R. S. (2015). Robbins and Cotran pathologic basis of disease (9th ed), Kumar V., Abbas A., Aster JC editors, Philadelphia, PA: Saunders/Elsevier.
Simmen FA, Su Y, Xiao R, Zeng Z, Simmen RC. The Kruppel-like factor 9 (KLF9) network in HEC-1- A endometrial carcinoma cells suggests the carcinogenic potential of dys-regulated KLF9 expression. Reprod.Biol.Endocrinol 2008;6:41.
Simmons CD, Pabona JM, Heard ME, Friedman TM, Spataro MT, Godley AL, Simmen FA, Burnett AF, Simmen RC. Krüppel-like factor 9 loss-of-expression in human endometrial carcinoma links altered expression of growth-regulatory genes with aberrant proliferative response to estrogen. Biol Reprod. 2011 Aug;85(2):378-85. doi: 10.1095/biolreprod.110.090654. Epub 2011 May 4. PMID: 21543766; PMCID: PMC3142261.
Taniguchi Y, Kurokawa Y, Takahashi T, Mikami J, Miyazaki Y, Tanaka K, Makino T, Yamasaki M, Nakajima K, Mori M, Doki Y. Prognostic Value of Trefoil Factor 3 Expression in Patients with Gastric Cancer. World J Surg. 2018 Dec;42(12):3997-4004. doi: 10.1007/s00268-018-4737-0. PMID: 30039286.
Wu, H., Chen, Y., Liang, J. et al. Hypomethylation-linked activation of PAX2 mediates tamoxifen-stimulated endometrial carcinogenesis. Nature 438, 981–987 (2005). https://doi.org/10.1038/nature04225
Yamaguchi, S., Asanoma, K., Takao, T., Kato, K., & Wake, N. (2009). Homeobox gene HOPX is epigenetically silenced in human uterine endometrial cancer and suppresses estrogen-stimulated proliferation of cancer cells by inhibiting serum response factor. International Journal of Cancer, 124(11), 2577-2588. https://doi.org/10.1002/ijc.24217
Yusufu A, Shayimu P, Tuerdi R, Fang C, Wang F, Wang H. TFF3 and TFF1 expression levels are elevated in colorectal cancer and promote the malignant behavior of colon cancer by activating the EMT process. Int J Oncol. 2019;55:789–804.
Zhang M, Wang B, Chong QY, Pandey V, Guo Z, Chen RM, Wang L, Wang Y, Ma L, Kumar AP, Zhu T, Wu ZS, Yin Z, Basappa, Goh BC, Lobie PE. A novel small-molecule inhibitor of trefoil factor 3 (TFF3) potentiates MEK1/2 inhibition in lung adenocarcinoma. Oncogenesis. 2019 Nov 4;8(11):65. doi: 10.1038/s41389-019-0173-8. PMID: 31685806; PMCID: PMC6828705.
Zhou, Y., Shen, J., Xia, L. et al. Estrogen mediated expression of nucleophosmin 1 in human endometrial carcinoma clinical stages through estrogen receptor-α signaling. Cancer Cell Int 14, 540 (2014). https://doi.org/10.1186/s12935-014-0145-1
Zhou Y, Wang C, Mao L, Wang Y, Xia L, Zhao W, Shen J, and Chen J. Long noncoding RNA HOTAIR mediates the estrogen-induced metastasis of endometrial cancer cells via the miR-646/NPM1 axis. Am J Physiol Cell Physiol 314: C690–C701, 2018. doi:10.1152/ajpcell.00222.2017